Mn Porphyrin-Based Redox-Active Drugs: Differential Effects as Cancer Therapeutics and Protectors of Normal Tissue Against Oxidative Injury
Mn Porphyrin-Based Redox-Active Drugs: Differential Effects as Cancer Therapeutics and Protectors of Normal Tissue Against Oxidative Injury. Ines Batinic-Haberle, et al. Antioxid Redox Signal. 2018 Dec 1;29(16):1691-1724. PMC6207162, F12

NF-κB and Nrf2 pathways cross talk via different redox-sensitive MAPK, the oxidation of which affects activities of NF-κB and Nrf2 (, ). The effect of MnP on the suppression of NF-κB activity and phosphorylation of ERK, JNK, AKT, and p38MAPK in 4T1 breast cancer cells, mediated by H2O2, suggest the involvement of MnP-driven protein oxidation (). The validity of such assumption is supported by a direct evidence provided from the redox proteomic study (). Study was conducted on 4T1 tumor cells. H2O2 produced during MnP/Asc redox cycling induced major oxidative damage of proteins in NF-κB pathway, most so p38MAPK and p50 and p65 subunits of NF-κB (). In the same study, oxidation of PKC kinase, Keap1, as well as of protein phosphatase type 2A was also demonstrated () (, ). The reported interactions of MnP with each and all of different redox-sensitive signaling pathways make understanding of the origin of therapeutic effects an extremely difficult task. AKT, a serine/threonine kinase; ERK, extracellular signal-regulating receptor kinase; JNK, c-Jun-N-terminal kinase; PKC, protein kinase C. To see this illustration in color, the reader is referred to the web version of this article at www.liebertpub.com/ars
